Pathway: LPS core biosynthesis
Organism: Xylella fastidiosa (strain M12)

Class: Bacterial outer membrane biogenesis

Member: 3-deoxy-D-manno-octulosonic acid kinase, gene kdkA (Xfasm12_1357), UniProt B0U358, EC 2.7.1.166
  an alpha-Kdo-(2->6)-lipid IVA + ATP = a 4-O-phospho-alpha-Kdo-(2->6)-lipid IVA + ADP + H(+) [RHEA:74271]
  Location: Cell inner membrane; Peripheral membrane protein; Cytoplasmic side
  Evidence for the pathway: by sequence model
